Automatic matches of the figure's words to Homo sapiens gene names (unchecked): LPA, SCAP, MBOAT7, RET, NDUFA13
Automatic matches of the figure's words to Mus musculus gene names (unchecked): Scap, Mboat7, Tag, Ret

Caption: Working model of our current understanding of the mechanisms by which MBOAT7 loss of function promotes liver disease progression. Either the common rs641738 (C>T) SNP or obesity/hyperinsulinemia can reduce the levels of MBOAT7 expression and enzymatic activity. When MBOAT7 function is suppressed, there is abnormal storage of triacylglycerol (TAG) in the liver (i.e., hepatic steatosis) via 1) activation of the SCAP-SREBP-1c pathway to promote canonical de novo lipogenesis; 2) () activation of noncanonical pathway of lipid synthesis via upregulation of CDS2 (), or 3) the fatty acid transporter FATP1 is overexpressed facilitating lipid deposition (). In addition, the accumulation of MBOAT7 substrate LPIs can promote steatosis (, ) and proinflammatory and profibrotic signaling under conditions where MBOAT7 function is diminished (). Collectively, when MBOAT7 function is diminished, there is an imbalance in both the substrates (LPIs, fatty acyl-CoAs, or free fatty acids) and products (38:3, 38:4, and 38:5 PI and phosphorylated versions of these PI lipids) of the MBOAT7 reaction, which likely work in concert in the liver to promote the progression of liver disease from hepatic steatosis toward inflammation and fibrosis. cPLA2, cytosolic PLA2; G3P, glycerol-3-phosphate; LPA, lysophosphatidic acid.
Paper: Membrane-bound O-acyltransferase 7 (MBOAT7)-driven phosphatidylinositol remodeling in advanced liver disease. Venkateshwari Varadharajan, et al. J Lipid Res. 2022 Jul;63(7):100234. PMC9240865, F3
Pathway figure: Membrane-bound O-acyltransferase 7 (MBOAT7)-driven phosphatidylinositol remodeling in advanced liver disease
